MNXR187312: reaction in the MetaNetX namespace

Reaction: alpha-amyrin (MNXM4443) + 3 Reduced flavin (MNXM728242) + 3 O2 (MNXM735438) = 3 Flavin (MNXM729101) + ursolic acid (MNXM88617) + 4 H2O (WATER)
Not balanced or not checked.
Compounds:
- alpha-amyrin (MNXM4443; chebi:10213), C30H50O, charge 0, SMILES C[C@H]1[C@H](C)CC[C@]2(C)CC[C@]3(C)C(=CC[C@@H]4[C@@]5(C)CC[C@H](O)C(C)(C)[C@@H]5CC[C@]43C)[C@H]12
- Reduced flavin (MNXM728242; seedM:cpd21035), C12H11N4O2*, charge 0, SMILES [*]N1C2=CC(C)=C(C)C=C2NC2C(=O)NC(=O)N=C21
- O2 (MNXM735438; chebi:15379), O2, charge 0, SMILES O=O
- Flavin (MNXM729101; seedM:cpd11630), C12H9N4O2*, charge 0, SMILES [*]N1C2=CC(C)=C(C)C=C2N=C2C(=O)NC(=O)N=C21
- ursolic acid (MNXM88617; chebi:9908), C30H48O3, charge 0, SMILES C[C@H]1[C@H](C)CC[C@]2(C(=O)O)CC[C@]3(C)C(=CC[C@@H]4[C@@]5(C)CC[C@H](O)C(C)(C)[C@@H]5CC[C@]43C)[C@H]12
- H2O (WATER; mnx:WATER), H2O, charge 0, SMILES [H]O[H]

The same reaction in each source database:
- ModelSEED rxn47183: 3 O2 + alpha-Amyrin + 3 Reduced flavin = 4 H2O + 4 H+ + Ursolic acid + 3 Flavin
